NuA4/Tip60-HAT complex
Homo sapiens, CORUM

The NuA4 histone acetyltransferase (HAT) multisubunit complex is responsible for acetylation of histone H4 and H2A N-terminal tails in yeast. The NuA4/Tip60 HAT complex is highly conserved in eukaryotes playing primary roles in transcription, cellular response to DNA damage, and cell cycle control.

Functions: DNA binding; histone acetyltransferase activity; nucleus; DNA topological change; DNA repair; chromosome organization
Purification: anti tag coimmunoprecipitation
Reference: PMID 15647280

Subunits (16):
- TRRAP (transformation/transcription domain associated protein): Transformation/transcription domain-associated protein
- MEAF6 (MYST/Esa1 associated factor 6): Chromatin modification-related protein MEAF6
- ING3 (inhibitor of growth family member 3): Inhibitor of growth protein 3
- MORF4L1 (mortality factor 4 like 1): Mortality factor 4-like protein 1
- ACTL6A (actin like 6A): Actin-like protein 6A
- YEATS4 (YEATS domain containing 4): YEATS domain-containing protein 4
- RUVBL2 (RuvB like AAA ATPase 2): RuvB-like 2
- BRD8 (bromodomain containing 8): Bromodomain-containing protein 8
- EPC1 (enhancer of polycomb 1): Enhancer of polycomb homolog 1
- EP400 (E1A binding protein p400): E1A-binding protein p400
- KAT5 (lysine acetyltransferase 5): Histone acetyltransferase KAT5
- DMAP1 (DNA methyltransferase 1 associated protein 1): DNA methyltransferase 1-associated protein 1
- VPS72 (vacuolar protein sorting 72 homolog): Vacuolar protein sorting-associated protein 72 homolog
- MORF4L2 (mortality factor 4 like 2): Mortality factor 4-like protein 2
- RUVBL1 (RuvB like AAA ATPase 1): RuvB-like 1
- MRGBP (MRG domain binding protein): MRG/MORF4L-binding protein
